Mechanism of miR‐370‐3p‐containing EVs released from breast cancer cells in breast cancer
Potential biological roles of exosomal non‐coding RNAs in breast cancer. Xiang Li, et al. FASEB J. 2025 Mar 13;39(6). PMC11904755, F3

Schematic diagram of the mechanism of miR‐370‐3p‐containing EVs released from breast cancer cells in breast cancer. Highly metastatic breast cancer cell‐derived EVs transfer miR‐370‐3p from breast cancer cells to fibroblasts. The transferred miR‐370‐ 3p targets CYLD and activates the NF‐ κB signaling pathway, thus stimulating the expression of IL‐6, IL‐8, and IL‐1β, promoting the stemness, migration, invasion, and EMT of breast cancer cells. Reproduced with permission.81 Copyright 2021, Federation of American Societies for Experimental Biology

Possible Homo sapiens genes, matched automatically to the figure's text: ITK, SLC22A3, CYLD, NFKB1, CXCL8, IL1A, IL1B
